ARRDC5 (Homo sapiens): relations recorded in Comparative Toxicogenomics Database

ARRDC5 is affected by S-(1,2-dichlorovinyl)-L-cysteine [PMID 35811015]; aflatoxin B1 [PMID 30157460]; benzo[a]pyrene [PMID 27901495]; lipopolysaccharide [PMID 35811015].